HexR regulon
Shewanella pealeana ATCC 700345, RegPrecise 3

Biological process: Central carbohydrate metabolism
Effector: 2-keto-3-deoxy-6-phosphogluconate
Regulator family: RpiR
Regulator locus tag: Spea_2336
Regulog: HexR - Shewanellaceae
Regulator type: Transcription factor
Regulation mode: repressor (activator)
Size: 28 genes in 17 operons
Method: comparative genomics reconstruction; positions are relative to the first gene's start codon

Regulated operons:
Operon tal-pgi
  Sites: ACGTAGTTAGATTACAA at -160 (score 4.3); GTGTAATTTTTTTTCAT at -109 (score 4.4)
  tal (Spea_1074): transaldolase
  pgi (Spea_1073): Glucose-6-phosphate isomerase (EC 5.3.1.9)
Operon deoA-deoB-deoD
  Site: ATGTAACAATATTACGA at -94 (score 4.7)
  deoA (Spea_3047): Thymidine phosphorylase (EC 2.4.2.4)
  deoB (Spea_3046): Phosphopentomutase (EC 5.4.2.7)
  deoD (Spea_3045): Purine nucleoside phosphorylase (EC 2.4.2.1)
Operon gnd
  Site: TAGTAATTAAGTTACCA at -127 (score 4.6)
  gnd (Spea_2794): 6-phosphogluconate dehydrogenase, decarboxylating (EC 1.1.1.44)
Operon nupC2
  Site: TCGTAACTAAATTAGAT at -346 (score 4.4)
  nupC2 (Spea_2763): putative nucleoside transporter, NupC family
Operon adhE
  Site: TGGTTATAAAATTACAC at -153 (score 4.6)
  adhE (Spea_2044): Alcohol dehydrogenase (EC 1.1.1.1)
Operon mcp1
  Site: ATGTAATTTATTTACAA at -160 (score 5.3)
  mcp1 (Spea_1629): methyl-accepting chemotaxis protein
Operon zwf-pgl-edd-eda
  Site: CTGTTGTTATATTACAA at -54 (score 5)
  zwf (Spea_2335): Glucose-6-phosphate 1-dehydrogenase (EC 1.1.1.49)
  pgl (Spea_2334): 6-phosphogluconolactonase (EC 3.1.1.31), eukaryotic type
  edd (Spea_2333): Phosphogluconate dehydratase (EC 4.2.1.12)
  eda (Spea_2332): 2-dehydro-3-deoxyphosphogluconate aldolase (EC 4.1.2.14)
Operon nqrA-nqrB-nqrC-nqrD-nqrE-nqrF
  Site: TTGTAGGTAACTTACAA at -108 (score 4.7)
  nqrA (Spea_1573): NADH:ubiquinone oxidoreductase, Na translocating, alpha subunit
  nqrB (Spea_1574): NADH:ubiquinone oxidoreductase, Na translocating, hydrophobic membrane protein NqrB
  nqrC (Spea_1575): NADH:ubiquinone oxidoreductase, Na translocating, gamma subunit
  nqrD (Spea_1576): NADH:ubiquinone oxidoreductase, Na translocating, hydrophobic membrane protein NqrD
  nqrE (Spea_1577): NADH:ubiquinone oxidoreductase, Na translocating, hydrophobic membrane protein NqrE
  nqrF (Spea_1578): NADH:ubiquinone oxidoreductase, Na translocating, beta subunit
Operon SO1118
  Sites: TTGTTGTTAAATTACGT at -232 (score 4.5); TTGTAATAAAATTACAG at -179 (score 5.6)
  SO1118 (Spea_3089): hypothetical protein
Operon adhB
  Sites: ATGTCATAAAATTACAA at -167 (score 5); TGGTACTTTAATTACCA at -61 (score 4.2)
  adhB (Spea_1152): alcohol dehydrogenase II
Operon hexR
  Sites: TTGTAATATAACAACAG at -254 (score 5); TCGTGATAAAATTACTA at -157 (score 4.3); ATATAATAAAACTACAT at -40 (score 4.5)
  hexR (Spea_2336): Central carbohydrate metabolism transcription regulator HexR, RpiR family
Operon ppsA
  Site: TAGTAATAAAATTACAA at -114 (score 5.5)
  ppsA (Spea_2549): Phosphoenolpyruvate synthase (EC 2.7.9.2)
Operon gapA2
  Sites: ATGTAAAAAAATTACCT at -126 (score 4.6); TGGTAATTTTACAACCA at -51 (score 4.2)
  gapA2 (Spea_2104): glyceraldehyde-3-phosphate dehydrogenase, type I
Operon aceB
  Site: GTGAAATATAATAACGA at -394 (score 4.1)
  aceB (Spea_1290): Malate synthase (EC 2.3.3.9)
Operon pykA
  Site: TCGTAAATTTACTACAA at -76 (score 4.7)
  pykA (Spea_2337): Pyruvate kinase (EC 2.7.1.40)
Operon phk
  Site: TCGTAATAAAATTACAA at -74 (score 5.3)
  phk (Spea_1076): Xylulose-5-phosphate phosphoketolase (EC 4.1.2.9)
Operon gapB
  Site: ATCTAATAAAATTACAG at -182 (score 5)
  gapB (Spea_2106): NADPH-dependent glyceraldehyde-3-phosphate dehydrogenase (EC 1.2.1.13)
